Pathway figure: Relationship between PCP and cystogenesis
Paper: The role of the Planar Cell Polarity Pathway in Kidney Development, Functions and Disease. Elena Torban, et al. Nat Rev Nephrol. ;17(6):369-385. PMC8967065, F4
Automatic matches of the figure's words to Homo sapiens gene names (unchecked): VANGL1, FZD3, FZD6
Automatic matches of the figure's words to Mus musculus gene names (unchecked): Vangl1, Fzd3, Fzd6, pcp

Caption: Various mechanisms contribute to cyst formation in renal tubules including loss of cilia and/or ciliary function, increased cell proliferation or abnormal apical-basal polarity. It was also proposed that lack of PCP protein function might contribute to cystogenesis. Accumulated experimental data have shown that core PCP proteins are polarized along the tubular axis in the developing kidneys, and that PCP signaling tightly controls the tubular diameter via CE and OCD. However, loss of core PCP proteins does not lead to cyst formation.
